Organic anion transport by SLC5/17/25 transporters

Organism: Homo sapiens
Source: Reactome R-HSA-428643

Part of: SLC-mediated transport of organic anions

The SLC17 gene family encode proteins which are organic anion transporters. There are three distinct subfamilies within SLC17; vesicular glutamate transporters (VGLUT1-3 encoded by SLC17A7,6 and 8), type I Na+-coupled phosphate co-transporters (encoded by SLC17A1-4) and a proton-coupled sialic acid co-transporter (encoded by SLC17A5) (Reimer RJ and Edwards RH, 2004).
Two members of the SLC5 gene family encode carboxylate transporters, SMCT1 and SMCT2 (Ganapathy V et al, 2008).
PMID: 18446519, 12811560

Steps, following the curated links (steps without a link are placed after those that make their inputs), forming a cycle whose starting point here is arbitrary:

Step 1: (S)-malate(in) + sulfate(out) = (S)-malate(out) + sulfate(in)
Sulfate leaves the mitochondrion with the help of the dicarboxylate carrier, via antiport with malate (Crompton et al. 1974, Fiemont et al. 1999)
Inputs: SO4(2-) [mitochondrial matrix] + MAL [cytosol]
Outputs: MAL [mitochondrial matrix] + SO4(2-) [cytosol]
Catalysed by: SLC25A10 [mitochondrial inner membrane], dicarboxylic acid transmembrane transporter activity
Where:
  SO4(2-) = sulfate
  MAL = (S)-malate(2-)
PMID: 10585886, 4441366
Follows, from another pathway: Sulfite is oxidized to sulfate (in Sulfide oxidation to sulfate)
Leads to: step 2, step 4

Step 2: SLC25A10 mediates exchange of malate and phosphate
SLC25A10, the mitochondrial dicarboxylate carrier protein in the inner mitochondrial membrane, mediates the reversible exchange of mitochondrial malate for cytosolic phosphate (Fiermonte et al. 1999). Mutations in the human SLC25A10 gene disrupt malate transport and are associated with severe clinical phenotypes (Punzi et al. 2018).
Inputs: MAL [mitochondrial matrix] + Pi [cytosol]
Outputs: Pi [mitochondrial matrix] + MAL [cytosol]
Catalysed by: SLC25A10 [mitochondrial inner membrane], dicarboxylic acid transmembrane transporter activity
PMID: 10585886, 29211846
Follows, from another pathway: fumarate + H2O => (S)-malate (in Citric acid cycle (TCA cycle))
Leads to: step 3, step 1
Leads on, in another pathway, to: ME1 tetramer decarboxylates MAL to PYR (in Pyruvate metabolism)

Step 3: SLC25A1 exchanges CIT and MAL
SLC25A1, in the inner mitochondrial membrane, mediates the exchange of mitochondrial citrate for cytosolic malate (Gnoni et al., 2009; reviewed in Zara et al., 2022). Mutations in SLC25A1 can cause neonatal-onset encephalopathy (D2L2AD, MIM:615182; Edvarson et al., 2013; Majd et al., 2018; reviewed by Zara et al., 2023) and a form of congenital myasthenic syndrome (CMS23, MIM:618197; Chaouch et al., 2014). SLC25A1 citrate export together with acetyl-CoA production by ACLY are sometimes referred to as the citrate-malate shuttle (for a review see Guo et al., 2023).
Inputs: Citrate [mitochondrial matrix] + MAL [cytosol]
Outputs: MAL [mitochondrial matrix] + Citrate [cytosol]
Catalysed by: SLC25A1 [mitochondrial inner membrane], tricarboxylic acid transmembrane transporter activity (active unit: SLC25A1)
Where:
  SLC25A1 = any of SLC25A1
PMID: 37209873, 19787704, 35842872, 23393310, 26870663, 29031613, 37051670
Follows, from another pathway: CS acetylates OA to citrate (in Citric acid cycle (TCA cycle))
Leads to: step 2, step 4
Leads on, in another pathway, to: ACLY tetramer transforms CIT to Ac-CoA (in Fatty acyl-CoA biosynthesis)

Step 4: (S)-malate(in) + 2-oxoglutarate(out) => (S)-malate(out) + 2-oxoglutarate(in)
The SLC25A11 transport protein in the inner mitochondrial membrane mediates the reversible exchange of mitochondrial malate (MAL) and cytosolic alpha-ketoglutarate (2OG, 2-oxoglutarate). Qualitative evidence for this process comes from studies of the human protein (Kabe et al. 2006); kinetic details are inferred from studies of rat mitochondria under conditions in which only the one transport protein appears to be active (Sluse et al. 1973). The dimeric state of the transport protein is inferred from studies of its bovine homologue (Bisaccia et al. 1996).
Inputs: MAL [mitochondrial matrix] + 2OG [cytosol]
Outputs: 2OG [mitochondrial matrix] + MAL [cytosol]
Catalysed by: SLC25A11 homodimer [mitochondrial inner membrane], oxoglutarate:malate antiporter activity
Where:
  2OG = 2-oxoglutarate(2-)
  SLC25A11 homodimer = complex of 2 SLC25A11
PMID: 8597574, 4687397, 16920706
Leads to: step 3, step 1
Leads on, in another pathway, to: ME1 tetramer decarboxylates MAL to PYR (in Pyruvate metabolism)

Step 5: SLC5A12 cotransports Na+ with LACT, PYR, NCA from extracellular region to cytosol
The sodium-coupled monocarboxylate transporter 2 (SLC5A12, SMCT2) acts as a plasma membrane-bound electroneutral and low-affinity Na+-dependent sodium-coupled solute transporter. It is highly expressed in the kidney cortex and may be responsible for the first step of reabsorption of monocarboxylates from the proximal tubule lumen. Functional studies of SLC5A12 expressed in mammalian cells show it can mediate cotransport of Na+ with lactate, pyruvate and nicotinate (Gopal et al. 2007).
Inputs: Na+ [extracellular region] + LACT, PYR, NCA [extracellular region]
Outputs: LACT, PYR, NCA [cytosol] + Na+ [cytosol]
Catalysed by: SLC5A12 [plasma membrane], organic acid:sodium symporter activity
Where:
  LACT, PYR, NCA = any of LACT, Pyruvate, NCA
  LACT = (S)-lactic acid
  NCA = nicotinate
PMID: 17692818
Follows, from another pathway: SLC22A12 exchanges extracellular urate for cytosolic LACT (in Organic anion transport by SLC22 transporters); lactate + H+ [cytosol] <=> lactate + H+ [extracellular] (in Proton-coupled monocarboxylate transport)
Leads on, in another pathway, to: SLC22A12 exchanges extracellular urate for cytosolic LACT (in Organic anion transport by SLC22 transporters); lactate + H+ [cytosol] <=> lactate + H+ [extracellular] (in Proton-coupled monocarboxylate transport)

Step 6: Proton-coupled sialic acid co-transport
SLC17A5 encodes a lysosomal sialic acid transporter, Sialin (AST, membrane glycoprotein HP59) (Verheijen et al. 1999, Fu et al. 2001). SLC17A5 exports sialic acid (N-acetylneuraminic acid, Neu5Ac) which is derived from the degradation of glycoconjugates. This export is dependent on the proton electrochemical gradient across the lysosomal membrane. SLC17A5 is present in the pathological tumor vasculature of the lung, breast, colon, and ovary, but not in the normal vasculature, suggesting that the protein may be critical to pathological angiogenesis. Sialin is not expressed in a variety of normal tissues, but is significantly expressed in human fetal lung. Defects in SLC17A5 cause Salla disease (SD) and infantile sialic acid storage disorder (ISSD aka N-acetylneuraminic acid storage disease, NSD). These belong to the sialic acid storage disease (SASD) group and are autosomal recessive neurodegenerative disorders characterised by hypotonia, cerebellar ataxia and mental retardation in very young infants (Verheijen et al. 1999, Aula et al. 2000).
Inputs: H+ [lysosomal lumen] + SA [lysosomal lumen]
Outputs: H+ [cytosol] + SA [cytosol]
Catalysed by: SLC17A5 [lysosomal membrane], sialic acid:proton symporter activity
Where:
  SA = N-acetylneuraminate
PMID: 10581036, 11751519, 10947946
Follows, from another pathway: NEU1 hydrolyses Neu5Ac from glycoconjugates (in Sialic acid metabolism)
Leads on, in another pathway, to: NPL cleaves Neu5Ac,Neu5Gc to ManNAc,ManNGc and pyruvate (in Sialic acid metabolism); Cytosolic Neu5Ac translocates to nucleus (in Sialic acid metabolism)

Step 7: acetate(out) + 2 Na(+)(out) = acetate(in) + 2 Na(+)(in)
The human tumour suppressor gene SLC5A8 encodes sodium-coupled monocarboxylate transporter 1, SMCT1 (also called AIT) and is abundantly expressed in the colon (Coady et al. 2004, Myauchi et al. 2004). When the human protein is expressed in Xenopus oocytes, it was found to transport small monocarboxylates and carboxylate drugs, co-transporting Na+ ions electrogenically (2 Na+ ions co-transported with 1 carboxylate). Covarrubias et al. (2021) describe SLC5A8 as one of the transporters that feeds extracellular NCA into the Preiss-Handler pathway for nicotinamide biosynthesis.
Inputs: 2 Na+ [extracellular region] + monocarboxylates transported by SLC5A8 [extracellular region]
Outputs: monocarboxylates transported by SLC5A8 [cytosol] + 2 Na+ [cytosol]
Catalysed by: SLC5A8 [plasma membrane], monocarboxylic acid transmembrane transporter activity
Where:
  monocarboxylates transported by SLC5A8 = any of LACT, CH3COO-, BUT, C2H5COO-, Pyruvate, NCA
  CH3COO- = acetic acid
  BUT = butyrate
  C2H5COO- = propionic acid
PMID: 33353981, 15090606, 14966140
Follows, from another pathway: SLC22A12 exchanges extracellular urate for cytosolic LACT (in Organic anion transport by SLC22 transporters); lactate + H+ [cytosol] <=> lactate + H+ [extracellular] (in Proton-coupled monocarboxylate transport)
Leads on, in another pathway, to: SLC22A12 exchanges extracellular urate for cytosolic LACT (in Organic anion transport by SLC22 transporters); NAPRT1 dimer transfers PRIB to NCA to form NAMN (in Nicotinate metabolism)

Step 8: SLC25A1 may exchange mitochondrial PEP for cytosolic anion
A variety of models assign phosphoenolpyruvate (PEP) generated in the mitochondrial matrix by PCK2 (Phosphoenolpyruvate carboxykinase (GTP), mitochondrial) a role in the regulation of gluconeogenesis and its integration with other aspects of metabolism (e.g., Bluemel et al. 2021; Merrins et al. 2022; Soling et al. 1973; Yu et al. 2021). An attractive recent suggestion is that this process may specifically play a key role in regulating insulin secretion by pancreatic beta cells in response to changing blood glucose levels (Merrins et al. 2022).
Exchange of citrate for PEP across a membrane has been demonstrated in several model systems (Kleineke et al. 1973; Robinson 1971; Shug & Shrago 1973; Sul et al. 1976; Stipani et al, 1980) but the direction in which it proceeds under physiological conditions and the identity of the protein or proteins that enable this exchange remain unclear, although the citrate transporter SLC25A1 has been identified as a candidate.
Here, this hypothetical reaction is annotated as the exchange of mitochondrial PEP for an unspecified cytosolic anion, A-, possibly mediated by SLC25A1.
Inputs: PEP [mitochondrial matrix] + organic anion [cytosol]
Outputs: PEP [cytosol] + organic anion [mitochondrial matrix]
Catalysed by: SLC25A1 [mitochondrial inner membrane], tricarboxylic acid transmembrane transporter activity (active unit: SLC25A1)
Where:
  PEP = phosphonatoenolpyruvate
PMID: 35728586, 34020084, 4719206, 4745729, 34520823, 1252077, 11946196, 11945784, 4716993, 7470147
Follows, from another pathway: PCK2 phosphorylates OA to yield PEP (in Gluconeogenesis)
Leads on, in another pathway, to: Enolase dimers (ENO1,2,3) convert PEP to 2PG (in Gluconeogenesis)

Participating genes (6): SLC17A5, SLC25A1, SLC25A10, SLC25A11, SLC5A12, SLC5A8